MIR6870 (Homo sapiens): relations recorded in Comparative Toxicogenomics Database

MIR6870 is affected by decabromodiphenyl ether [PMID 34166751].